Complex: MPP5-PARD3-PRKCI-YWHAZ complex
Species: Canis lupus familiaris
Database: CORUM
Description: Immobilized GST-14-3-3 zeta was used for precipitation. The authors found that of the polarity proteins examined, Par3 was highly enriched after GST-14-3-3 zeta pulldown, suggesting that 14-3-3 zeta may directly associate with Par3.
Synonyms: PALS1-Par3-aPKC-14-3-3 zeta complex
Functions: anisotropic cell growth; axis specification; cell-cell junction assembly; cell junction
Purification: pull down
Reference: PMID 14653998

Subunits (4):
- PALS1 (protein associated with LIN7 1, MAGUK p55 family member): Membrane palmitoylated protein 5
- PARD3 (par-3 family cell polarity regulator): Par-3 family cell polarity regulator
- PRKCI (protein kinase C iota): Protein kinase C
- YWHAZ (tyrosine 3-monooxygenase/tryptophan 5-monooxygenase activation protein zeta): Uncharacterized protein
